Organism: Mus musculus
Source: MitoCarta3.0 (Rath et al. 2021, PMID:33174596)

Members (9):
- Mcat (malonyl CoA:ACP acyltransferase (mitochondrial)): (matrix)
- Oxsm (3-oxoacyl-ACP synthase, mitochondrial): (matrix)
- Ndufab1 (NADH:ubiquinone oxidoreductase subunit AB1): (inner membrane)
- Cbr4 (carbonyl reductase 4): (matrix)
- Mecr (mitochondrial trans-2-enoyl-CoA reductase): (matrix)
- Acsf3 (acyl-CoA synthetase family member 3): (matrix)
- Htd2 (hydroxyacyl-thioester dehydratase type 2): (matrix)
- Acaca (acetyl-Coenzyme A carboxylase alpha): (matrix)
- Hsd17b8 (hydroxysteroid 17-beta dehydrogenase 8): (matrix)

Mitochondrial pathway: Type II fatty acid synthesis
Parent terms: is a Lipid metabolism
